Pathway figure: Biosynthetic pathways of nonhousekeeping (CPS-specific) components of S
Paper: Predicted Functions and Linkage Specificities of the Products of the Streptococcus pneumoniae Capsular Biosynthetic Loci . David M. Aanensen, et al. J Bacteriol. 2007 Nov;189(21):7856-7876. PMC2168755, FIG. 3
Candidate Homo sapiens genes, from OCR of the figure and alias matching: UXS1, OR1K1, GLA, FLNC

Caption: Biosynthetic pathways of nonhousekeeping (CPS-specific) components of S. pneumoniae CPS. Putative pathways are denoted by a dotted line, and the constituents of the repeat units are underlined. All gene products are encoded within the cps loci, excepting ribulose phosphate 3-epimerase (Rpe), which is chromosomally encoded and marked by an asterisk. Ugd, UDP-glucose 6-dehydrogenase; Gla, UDP-galacturonate 4-epimerase; Glf, UDP-galactopyranose mutase; MnaA, UDP-N-acetylglucosamine-2-epimerase; MnaB, UDP-N-acetylmannosamine dehydrogenase; FnlA, steps 1 and 2 of UDP-FucNAc synthesis; FnlB, steps 3 and 4 of UDP-FucNAc synthesis; FnlC, step 5 of UDP-FucNAc synthesis; RmlA, glucose-1-phosphate thymidylyltransferase; RmlB, dTDP-d-glucose 4,6-dehydratase; RmlC, dTDP-4-keto-6-deoxy-d-glucose 3,5-epimerase; RmlD, dTDP-4-keto-l-rhamnose reductase; Mnp1, putative nucleotidyltransferase (NDP-mannitol pathway); Mnp2, putative reductase (NDP-mannitol pathway); RbsF, putative epimerase/dehydratase (NDP-ribose biosynthesis); Gct, CDP-glycerol biosynthetic protein; Gtp1-3, NDP-2-glycerol pathway; Abp1, putative nucleotidyltransferase (NDP-arabinitol pathway); Abp2, putative reductase (NDP-arabinitol pathway).
